GPI2, Gpi2p (Saccharomyces cerevisiae S288c)
============================================

Lipid-related gene in the LIPID MAPS Proteome Database (LMP006920). Gene ID 856029. UniProt P46961.

Synonyms: GCR4
Alternate names: Gpi2p
EC Number: 2.4.1.198
Catalytic Activity: UDP-N-acetyl-D-glucosamine + 1-phosphatidyl- 1D-myo-inositol = UDP + 6-(N-acetyl-alpha-D-glucosaminyl)-1- phosphatidyl-1D-myo-inositol.
Function: Part of the complex catalyzing the transfer of N- acetylglucosamine from UDP-N-acetylglucosamine to phosphatidylinositol, the first step of GPI biosynthesis.
Pathway: Glycolipid biosynthesis; glycosylphosphatidylinositol- anchor biosynthesis.
Similarity: Belongs to the PIGC family. {ECO:0000305}.
Subcellular Location: Membrane {ECO:0000305}; Multi-pass membrane protein {ECO:0000305}.
Subunit: Component of a complex with GPI1, GPI2, GPI3, GPI15 and ERI1 (Probable). Interacts with ERI1. {ECO:0000269 PubMed:15163411, ECO:0000305}.
KEGG pathways: Glycosylphosphatidylinositol(GPI)-anchor biosynthesis; Metabolic pathways
GO function: phosphatidylinositol N-acetylglucosaminyltransferase activity (ISA)
GO process: GPI anchor biosynthetic process (IDA)
GO component: glycosylphosphatidylinositol-N-acetylglucosaminyltransferase (GPI-GnT) complex (IPI); integral component of membrane (ISM)
Domains: Phosphatidylinositol N-acetylglucosaminyltransferase subunit C